# TGF-beta-receptor-PAR6 complex

Organism: Homo sapiens
Source: CORUM
Purification: anti tag coimmunoprecipitation; luminescence based mammalian interactome mapping
Reference: PMID 15761148

PAR6 interacts directly with TGFBR1.

Subunits (3):
- PARD6A (par-6 family cell polarity regulator alpha): Partitioning defective 6 homolog alpha
- TGFBR2 (transforming growth factor beta receptor 2): TGF-beta receptor type-2
- TGFBR1 (transforming growth factor beta receptor 1): TGF-beta receptor type-1

Functions: cell-cell junction assembly; transforming growth factor beta receptor signaling pathway; cell junction
